Hereditary leiomyomatosis and renal cell carcinoma pathway
Homo sapiens pathway, WikiPathways WP4206
Classified as: leiomyomatosis; renal cell carcinoma pathway; renal cell carcinoma; cancer pathway

Hereditary leiomyomatosis and renal cell carcinoma (HLRCC) is an autosomal dominant hereditary cancer syndrome in which affected individuals are at risk for the development of cutaneous and uterine leiomyomas and kidney cancer. HLRCC is characterized by germline mutation of the tricarboxylic acid cycle (TCA) enzyme, fumarate hydratase (FH). FH-deficient kidney cancer is characterized by impaired oxidative phosphorylation and a metabolic shift to aerobic glycolysis, a form of metabolic reprogramming referred to as the Warburg effect. 


AMPK is a negative regulator of the Warburg effect in Fumarate hydratase-deficient kidney cancer. Fumarate hydratase (FH)-deficient kidney cancer, characterized by impaired oxidative phosphorylation, and undergoes a metabolic shift to aerobic glycolysis to generate ATP required for the increased energetic demands of rapidly proliferating cells. The increased glycolysis suppresses expression and activation of AMPK which results in increased S6 and ACC activity, promoting anabolic growth and proliferation. Decreased AMPK results in decreased p53 and the iron transporter, DMT1. The iron responsive proteins, IRP1 and IRP2, as well as the IRP target, transferrin receptor protein 1 (TFRC) are elevated, indicating that cytosolic iron concentrations decrease secondary to decreased DMT1 activity. Prolyl hydroxylase, which is sensitive to iron levels, would be inhibited by decreased cytosolic iron levels, stabilizing HIF1α. Fumarate, which increases in FH- deficient cells, has been shown to inhibit prolyl hydroxylase, which would lead to further stabilization of HIF1α, increasing transcription of factors such as vascular endothelial growth factor (VEGF) and the glucose transporter, GLUT1. Increased fumarate has been shown to succinate KEAP1, thus altering it's conformation and disrupting its ability to induce degradation of Nrf2. Nrf2 transcription is increased activating anti-oxidant response and protecting against oxidative stress. Increased HIF1α would stimulate LDHA, increasing lactate production, and would stimulate PDK1, which inhibits PDH and would decrease entry of pyruvate into the TCA cycle. FH-deficient kidney cancer use a glutamine- dependent reductive carboxylation rather than rather than oxidative metabolism for citrate formation (red arrows). Glutamine is the major source for the increased fatty acid synthesis required for rapid proliferation in these cells with disabled normal oxidative phosphorylation. Potential approaches for treatment of this aggressive form of kidney cancer include agents that stimulate AMPK, agents that target the tumor vasculature and glucose transport, agents that inhibit LDHA and agents that target the critical glutamine-dependent reductive fatty acid/lipid synthetic pathway. (Linehan and Rouault, Clin Cancer Res, 2013)

Interactions:
- glucose leads to glucose [epithelial cell or proximal renal tubule] (catalysed by GLUT1 (SLC2A1) [epithelial cell or proximal renal tubule])
- glucose [epithelial cell or proximal renal tubule] leads to [Glycolysis] [epithelial cell or proximal renal tubule]
- [Glycolysis] [epithelial cell or proximal renal tubule] leads to pyruvate [epithelial cell or proximal renal tubule]
- pyruvate [epithelial cell or proximal renal tubule] leads to lactate [epithelial cell or proximal renal tubule] (catalysed by LDHA [epithelial cell or proximal renal tubule])
- pyruvate [epithelial cell or proximal renal tubule] leads to pyruvate [mitochondrion]
- pyruvate [mitochondrion] leads to Acetyl-CoA [mitochondrion] (catalysed by (PDHA1, PDHA2, PDHB))
- Acetyl-CoA [mitochondrion] leads to citrate [mitochondrion]
- citrate [mitochondrion] leads to citrate [epithelial cell or proximal renal tubule]
- citrate [mitochondrion] leads to Oxaloacetate [epithelial cell or proximal renal tubule]
- citrate [mitochondrion] leads to isocitrate [mitochondrion]
- citrate [epithelial cell or proximal renal tubule] leads to Acetyl-CoA [epithelial cell or proximal renal tubule]
- Acetyl-CoA [epithelial cell or proximal renal tubule] leads to malonyl-CoA [epithelial cell or proximal renal tubule] (catalysed by PRKAB1:PRKAA1:PRKAG1 complex)
- malonyl-CoA [epithelial cell or proximal renal tubule] leads to fatty acids [epithelial cell or proximal renal tubule]
- fatty acids [epithelial cell or proximal renal tubule] leads to phospholipids [epithelial cell or proximal renal tubule]
- Oxaloacetate [epithelial cell or proximal renal tubule] leads to L-malate [epithelial cell or proximal renal tubule]
- isocitrate [mitochondrion] leads to alpha-ketoglutarate [mitochondrion]
- alpha-ketoglutarate [mitochondrion] leads to Succinyl-CoA [mitochondrion]
- Succinyl-CoA [mitochondrion] leads to succinate [mitochondrion]
- succinate [mitochondrion] leads to fumarate [mitochondrion]
- fumarate [mitochondrion] leads to L-malate [mitochondrion] (catalysed by FH [mitochondrion])
- fumarate [mitochondrion] inhibits EGLN1 [epithelial cell or proximal renal tubule]
- L-malate [mitochondrion] leads to Oxaloacetate [mitochondrion]
- Oxaloacetate [mitochondrion] leads to citrate [mitochondrion]
- EGLN1 [epithelial cell or proximal renal tubule] inhibits HIF1A [epithelial cell or proximal renal tubule]
- HIF1A [epithelial cell or proximal renal tubule] leads to LDHA [epithelial cell or proximal renal tubule]
- HIF1A [epithelial cell or proximal renal tubule] -> VEGFA [epithelial cell or proximal renal tubule] (transcription/translation)
- HIF1A [epithelial cell or proximal renal tubule] -> GLUT1 (SLC2A1) [epithelial cell or proximal renal tubule] (transcription/translation)
- HIF1A [epithelial cell or proximal renal tubule] leads to PDK1 [mitochondrion]
- PDK1 [mitochondrion] inhibits (PDHA1, PDHA2, PDHB)
- ATP [epithelial cell or proximal renal tubule] inhibits PRKAB1:PRKAA1:PRKAG1 complex
- PRKAB1:PRKAA1:PRKAG1 complex inhibits RPS6 [epithelial cell or proximal renal tubule]
- PRKAB1:PRKAA1:PRKAG1 complex leads to TP53 [epithelial cell or proximal renal tubule]
- PRKAB1:PRKAA1:PRKAG1 complex inhibits (ACACA, ACACB)
- TP53 [epithelial cell or proximal renal tubule] leads to SLC11A2 [epithelial cell or proximal renal tubule]
- SLC11A2 [epithelial cell or proximal renal tubule] leads to iron [epithelial cell or proximal renal tubule]
- iron [epithelial cell or proximal renal tubule] leads to EGLN1 [epithelial cell or proximal renal tubule]
- (O2+, Iron, alpha-ketoglutarate) leads to (CO₂, succinate) (catalysed by EGLN1 [epithelial cell or proximal renal tubule])
- (NFE2L2, KEAP1, CUL3) + fumarate [mitochondrion] leads to KEAP1 {S} [epithelial cell or proximal renal tubule]
- NFE2L2 [epithelial cell or proximal renal tubule] leads to [NRF2/ARE Pathway] [epithelial cell or proximal renal tubule]
- glutamate leads to glutamate [epithelial cell or proximal renal tubule]
- glutamate [epithelial cell or proximal renal tubule] leads to alpha-ketoglutarate [epithelial cell or proximal renal tubule]
- alpha-ketoglutarate [epithelial cell or proximal renal tubule] leads to alpha-ketoglutarate [mitochondrion]

Genes and proteins (20): TP53, PDK1, PRKAB1, EGLN1, NFE2L2, PDHA1, LDHA, PRKAA1, PRKAG1, SLC11A2, RPS6, ACACA, ACACB, PDHA2, PDHB, KEAP1, CUL3, HIF1A, SLC2A1, VEGFA

Metabolites: phospholipids (CHEBI:16247), ATP (CHEBI:15422), glucose (CHEBI:17234), lactate (CHEBI:24996), O2+ (CHEBI:29371), iron (CHEBI:18248), Iron (HMDB0015531), FH (CHEBI:73634), CO₂ (CHEBI:16526), pyruvate (CHEBI:15361), Acetyl-CoA (HMDB0001206), fatty acids (CHEBI:35366), malonyl-CoA (CHEBI:57384), citrate (CHEBI:16947), L-malate (CHEBI:15589), Oxaloacetate (CHEBI:30744), isocitrate (CHEBI:16087), alpha-ketoglutarate (CHEBI:16810), Succinyl-CoA (HMDB0001022), succinate (CHEBI:30031), fumarate (CHEBI:29806), glutamate (CHEBI:14321)

Linked pathways: NRF2/ARE Pathway; Glycolysis
Diagram labels: Epithelial cell or proximal renal tubule; Mitochondrion
References:
- Linehan WM et al. (2013) Molecular pathways: Fumarate hydratase-deficient kidney cancer--targeting the Warburg effect in cancer. Clin Cancer Res. PMID 23633457
- Srinivasan R et al. (2015) New strategies in renal cell carcinoma: targeting the genetic and metabolic basis of disease. Clin Cancer Res. PMID 25564569
- Schmidt L, Linehan W (2014) Hereditary leiomyomatosis and renal cell carcinoma DovePress. PMID 25018647